Malondialdehyde (part 4 of 5)
Homo sapiens, Comparative Toxicogenomics Database, MeSH D008315

- Fenofibrate inhibits the reaction [[Fatty Acids, Nonesterified results in increased lipid oxidation] which results in increased abundance of Malondialdehyde], in Hep G2 Cells (PMID 24735863)
- ferrostatin-1 affects the reaction [KDM4A protein affects the reaction [[cobaltous chloride results in decreased abundance of Oxygen] inhibits the reaction [[erastin results in increased lipid oxidation] which results in increased abundance of Malondialdehyde]]], in HeLa Cells (PMID 38727079)
- ferrostatin-1 affects the reaction [KDM4A protein affects the reaction [[cobaltous chloride results in decreased abundance of Oxygen] inhibits the reaction [[erastin results in increased lipid oxidation] which results in increased abundance of Malondialdehyde]]], in Cervix Uteri, Cell Line, Tumor (PMID 38727079)
- ferrostatin-1 analog inhibits the reaction [[Auranofin results in increased lipid oxidation] which results in increased abundance of Malondialdehyde], in Epithelial Cells, Tumor Cells, Cultured, Spheroids, Cellular (PMID 38636790)
- ferrostatin-1 inhibits the reaction [[1,3-dichloro-2-propanol results in increased lipid oxidation] which results in increased abundance of Malondialdehyde], in Hep G2 Cells (PMID 35870111)
- ferrostatin-1 inhibits the reaction [[1-nitropyrene affects lipid oxidation] which results in increased abundance of Malondialdehyde], in Trophoblasts, Cell Line, Transformed (PMID 37993079)
- ferrostatin-1 inhibits the reaction [[1-nitropyrene affects lipid oxidation] which results in increased abundance of Malondialdehyde], in Placenta, Cell Line, Tumor (PMID 37993079)
- ferrostatin-1 inhibits the reaction [[[Antimony Potassium Tartrate results in increased abundance of Antimony] which results in increased lipid oxidation] which results in increased abundance of Malondialdehyde], in PC12 Cells (PMID 39954839)
- ferrostatin-1 inhibits the reaction [[bisphenol A results in increased lipid oxidation] which results in increased abundance of Malondialdehyde], in Trophoblasts, Cell Line, Transformed (PMID 38326183)
- ferrostatin-1 inhibits the reaction [[darolutamide results in increased lipid oxidation] which results in increased abundance of Malondialdehyde], in Prostate, Cell Line, Tumor (PMID 39309439)
- ferrostatin-1 inhibits the reaction [[erastin results in increased lipid oxidation] which results in increased abundance of Malondialdehyde], in Lens, Crystalline, Epithelial Cells, Cell Line (PMID 37648051)
- ferrostatin-1 inhibits the reaction [[erastin results in increased lipid oxidation] which results in increased abundance of Malondialdehyde], in Cervix Uteri, Cell Line, Tumor (PMID 38727079)
- ferrostatin-1 inhibits the reaction [[erastin results in increased lipid oxidation] which results in increased abundance of Malondialdehyde], in HeLa Cells (PMID 38727079)
- ferrostatin-1 inhibits the reaction [[Firemaster BP-6 results in increased lipid oxidation] which results in increased abundance of Malondialdehyde], in Liver, Cell Line, Transformed (PMID 39934342)
- ferrostatin-1 inhibits the reaction [[lipopolysaccharide, E coli O55-B5 results in increased lipid oxidation] which results in increased abundance of Malondialdehyde], in Bronchi, Cell Line, Transformed (PMID 38454815)
- ferrostatin-1 inhibits the reaction [[ochratoxin A results in increased lipid oxidation] which results in increased abundance of Malondialdehyde], in Kidney Tubules, Proximal, Cell Line, Tumor (PMID 38896176)
- ferrostatin-1 inhibits the reaction [[sinpeinine A results in increased lipid oxidation] which results in increased abundance of Malondialdehyde], in HT29 Cells (PMID 39551424)
- ferrostatin-1 inhibits the reaction [[sinpeinine A results in increased lipid oxidation] which results in increased abundance of Malondialdehyde], in HCT116 Cells (PMID 39551424)
- ferrostatin-1 inhibits the reaction [[[sodium arsenite results in increased abundance of Arsenic] which results in increased lipid oxidation] which results in increased abundance of Malondialdehyde], in Kidney, Cell Line, Transformed (PMID 37879473)
- ferrostatin-1 promotes the reaction [[cobaltous chloride results in decreased abundance of Oxygen] inhibits the reaction [[erastin results in increased lipid oxidation] which results in increased abundance of Malondialdehyde]], in HeLa Cells (PMID 38727079)
- ferrostatin-1 promotes the reaction [[cobaltous chloride results in increased abundance of Oxygen] inhibits the reaction [[erastin results in increased lipid oxidation] which results in increased abundance of Malondialdehyde]], in Cervix Uteri, Cell Line, Tumor (PMID 38727079)
- [ferrostatin-1 results in decreased lipid oxidation] which results in decreased abundance of Malondialdehyde, in Kidney Tubules, Proximal, Cell Line, Tumor (PMID 38896176)
- [Firemaster BP-6 results in increased lipid oxidation] which results in increased abundance of Malondialdehyde, in Liver, Cell Line, Transformed (PMID 39934342)
- [flumethrin results in increased lipid oxidation] which results in increased abundance of Malondialdehyde, in MCF-7 Cells (PMID 34142587)
- [FMR1 5' UTR mutant form results in increased lipid oxidation] which results in increased abundance of Malondialdehyde, in Skin, Fibroblasts, Cells, Cultured (PMID 27385396)
- Furans analog inhibits the reaction [[Glucose results in increased lipid oxidation] which results in increased abundance of Malondialdehyde], in Erythrocytes (PMID 28911973)
- Genistein inhibits the reaction [[malondialdehyde-low density lipoprotein, human results in increased lipid oxidation] which results in increased abundance of Malondialdehyde], in Human Umbilical Vein Endothelial Cells, Cells, Cultured (PMID 28688900)
- GHRL protein inhibits the reaction [[Paraquat results in increased lipid oxidation] which results in increased abundance of Malondialdehyde], in A549 Cells (PMID 31381934)
- ginsenoside Re inhibits the reaction [[Glucose results in increased lipid oxidation] which results in increased abundance of Malondialdehyde], in Trophoblasts, Cell Line, Transformed (PMID 39798073)
- ginsenoside Rg3 inhibits the reaction [[Glucose results in increased lipid oxidation] which results in increased abundance of Malondialdehyde], in Retina, Endothelial Cells (PMID 39579577)
- [[Glucose co-treated with Fatty Acids, Nonesterified] results in increased lipid oxidation] which results in increased abundance of Malondialdehyde, in Hep G2 Cells (PMID 39059604)
- [[Glucose co-treated with Palmitic Acid] results in increased lipid oxidation] which results in increased abundance of Malondialdehyde, in Kidney Tubules, Proximal, Cell Line, Transformed (PMID 39265716)
- [Glucose results in increased lipid oxidation] which results in increased abundance of Malondialdehyde, in Human Umbilical Vein Endothelial Cells (PMID 26188290)
- [Glucose results in increased lipid oxidation] which results in increased abundance of Malondialdehyde, in Erythrocytes (PMID 28911973)
- [Glucose results in increased lipid oxidation] which results in increased abundance of Malondialdehyde, in Caco-2 Cells (PMID 29854080)
- [Glucose results in increased lipid oxidation] which results in increased abundance of Malondialdehyde, in Kidney Glomerulus, Endothelial Cells (PMID 34464088)
- [Glucose results in increased lipid oxidation] which results in increased abundance of Malondialdehyde, in Mesangial Cells (PMID 36066211)
- [Glucose results in increased lipid oxidation] which results in increased abundance of Malondialdehyde, in Kidney Tubules, Proximal, Cell Line (PMID 38124441)
- [Glucose results in increased lipid oxidation] which results in increased abundance of Malondialdehyde, in Retina, Endothelial Cells (PMID 39579577)
- [Glucose results in increased lipid oxidation] which results in increased abundance of Malondialdehyde, in Trophoblasts, Cell Line, Transformed (PMID 39798073)
- [harman affects lipid oxidation] which results in increased abundance of Malondialdehyde, in Neurons, Cell Line, Tumor (PMID 35985368)
- HDAC9 protein promotes the reaction [[malondialdehyde-low density lipoprotein, human results in increased lipid oxidation] which results in increased abundance of Malondialdehyde], in Human Umbilical Vein Endothelial Cells (PMID 36322813)
- [Heptachlor results in increased lipid oxidation] which results in increased abundance of Malondialdehyde, in Kidney Tubules, Proximal, Epithelial Cells, Cell Line, Transformed (PMID 30719927)
- HIPK1 protein inhibits the reaction [MIR335 mRNA inhibits the reaction [[Lipopolysaccharides results in increased lipid oxidation] which results in increased abundance of Malondialdehyde]], in Kidney Tubules, Proximal, Cell Line, Transformed (PMID 36052886)
- HMGA2 protein affects the reaction [DLGAP4 mRNA alternative form inhibits the reaction [[1-Methyl-4-phenylpyridinium results in increased lipid oxidation] which results in increased abundance of Malondialdehyde]], in Neurons, Cell Line, Tumor (PMID 37822284)
- hugan qingzhi inhibits the reaction [[Fatty Acids, Nonesterified results in increased lipid oxidation] which results in increased abundance of Malondialdehyde], in Hepatocytes, Cell Line (PMID 24735863)
- hugan qingzhi inhibits the reaction [[Fatty Acids, Nonesterified results in increased lipid oxidation] which results in increased abundance of Malondialdehyde], in Hep G2 Cells (PMID 24735863)
- [Hydrogen Peroxide results in increased lipid oxidation] which results in increased abundance of Malondialdehyde, in HeLa Cells (PMID 25111876)
- [Hydrogen Peroxide results in increased lipid oxidation] which results in increased abundance of Malondialdehyde, in Hep G2 Cells (PMID 25111876, 34655286)
- [Hydrogen Peroxide results in increased lipid oxidation] which results in increased abundance of Malondialdehyde, in K562 Cells (PMID 21751221)
- [Hydrogen Peroxide results in increased lipid oxidation] which results in increased abundance of Malondialdehyde, in Caco-2 Cells (PMID 29854080)
- [Hydrogen Peroxide results in increased lipid oxidation] which results in increased abundance of Malondialdehyde, in HCT116 Cells (PMID 32312157)
- [Hydrogen Peroxide results in increased lipid oxidation] which results in increased abundance of Malondialdehyde, in Granulosa Cells, Cell Line, Tumor (PMID 36114797)
- [Hydrogen Peroxide results in increased lipid oxidation] which results in increased abundance of Malondialdehyde, in Human Umbilical Vein Endothelial Cells (PMID 37648050)
- [Hydrogen Peroxide results in increased lipid oxidation] which results in increased abundance of Malondialdehyde, in Trophoblasts, Cell Line (PMID 38574953)
- [Hydrogen Peroxide results in increased lipid oxidation] which results in increased abundance of Malondialdehyde, in Jurkat Cells (PMID 38555047)
- hyperforin inhibits the reaction [[aluminum maltolate results in increased lipid oxidation] which results in increased abundance of Malondialdehyde], in Neural Stem Cells, Cell Line, Tumor (PMID 30481499)
- [hyperforin results in decreased lipid oxidation] which results in decreased abundance of Malondialdehyde, in Neural Stem Cells, Cell Line, Tumor (PMID 30481499)
- IGF1 protein promotes the reaction [kurarinone inhibits the reaction [[Hydrogen Peroxide results in increased lipid oxidation] which results in increased abundance of Malondialdehyde]], in Granulosa Cells, Cell Line, Tumor (PMID 36114797)
- [IL1B protein results in increased lipid oxidation] which results in increased abundance of Malondialdehyde, in Nucleus Pulposus, Cells, Cultured (PMID 39322069)
- [Iron-Dextran Complex results in increased lipid oxidation] which results in increased abundance of Malondialdehyde, in Human Umbilical Vein Endothelial Cells (PMID 32135237)
- [Ivermectin results in increased lipid oxidation] which results in increased abundance of Malondialdehyde, in Bone and Bones, Cell Line, Tumor (PMID 36503300)
- jujuboside A inhibits the reaction [[[Glucose co-treated with Fatty Acids, Nonesterified] results in increased lipid oxidation] which results in increased abundance of Malondialdehyde], in Hep G2 Cells (PMID 39059604)
- KDM4A protein affects the reaction [[cobaltous chloride results in decreased abundance of Oxygen] inhibits the reaction [[erastin results in increased lipid oxidation] which results in increased abundance of Malondialdehyde]], in HeLa Cells (PMID 38727079)
- KDM4A protein affects the reaction [[cobaltous chloride results in decreased abundance of Oxygen] inhibits the reaction [[erastin results in increased lipid oxidation] which results in increased abundance of Malondialdehyde]], in Cervix Uteri, Cell Line, Tumor (PMID 38727079)
- KEAP1 protein affects the reaction [[Firemaster BP-6 results in increased lipid oxidation] which results in increased abundance of Malondialdehyde], in Liver, Cell Line, Transformed (PMID 39934342)
- kurarinone inhibits the reaction [[Hydrogen Peroxide results in increased lipid oxidation] which results in increased abundance of Malondialdehyde], in Granulosa Cells, Cell Line, Tumor (PMID 36114797)
- [lead acetate results in increased lipid oxidation] which results in increased abundance of Malondialdehyde, in Mesangial Cells, Cells, Cultured (PMID 22894711)
- [lipopolysaccharide, E coli O55-B5 results in increased lipid oxidation] which results in increased abundance of Malondialdehyde, in Bronchi, Cell Line, Transformed (PMID 38454815)
- [Lipopolysaccharides affects lipid oxidation] which results in increased abundance of Malondialdehyde, in Kidney Tubules, Proximal, Cell Line, Transformed (PMID 37483096)
- [Lipopolysaccharides results in increased lipid oxidation] which results in increased abundance of Malondialdehyde, in Lung, Microvessels, Endothelial Cells, Cells, Cultured (PMID 33930521)
- [Lipopolysaccharides results in increased lipid oxidation] which results in increased abundance of Malondialdehyde, in Kidney Tubules, Proximal, Cell Line, Transformed (PMID 36052886)
- [Lipopolysaccharides results in increased lipid oxidation] which results in increased abundance of Malondialdehyde, in Urinary Bladder, Epithelial Cells, Cell Line, Tumor (PMID 37702107, 38009396)
- liproxstatin-1 inhibits the reaction [[erastin results in increased lipid oxidation] which results in increased abundance of Malondialdehyde], in Tongue, Cell Line, Tumor (PMID 40009568)
- liproxstatin-1 inhibits the reaction [[RSL3 compound results in increased lipid oxidation] which results in increased abundance of Malondialdehyde], in Tongue, Cell Line, Tumor (PMID 40009568)
- liproxstatin-1 inhibits the reaction [[Sorafenib results in increased lipid oxidation] which results in increased abundance of Malondialdehyde], in Tongue, Cell Line, Tumor (PMID 40009568)
- Liraglutide inhibits the reaction [[Pyruvaldehyde results in increased lipid oxidation] which results in increased abundance of Malondialdehyde], in Neural Stem Cells, Cell Line, Tumor (PMID 35985417)
- Luteolin inhibits the reaction [[Metals, Heavy affects lipid oxidation] which results in increased abundance of Malondialdehyde], in Hepatocytes, Cell Line (PMID 29115570)
- [malondialdehyde-low density lipoprotein, human results in increased lipid oxidation] which results in increased abundance of Malondialdehyde, in Human Umbilical Vein Endothelial Cells, Cells, Cultured (PMID 28688900)
- [malondialdehyde-low density lipoprotein, human results in increased lipid oxidation] which results in increased abundance of Malondialdehyde, in Human Umbilical Vein Endothelial Cells (PMID 36322813)
- Melatonin inhibits the reaction [[cyfluthrin results in increased lipid oxidation] which results in increased abundance of Malondialdehyde], in Neural Stem Cells, Cell Line, Tumor (PMID 31330490)
- [Metals, Heavy affects lipid oxidation] which results in increased abundance of Malondialdehyde, in Hepatocytes, Cell Line (PMID 29115570)
- Metformin inhibits the reaction [[Oleic Acid results in increased lipid oxidation] which results in increased abundance of Malondialdehyde], in Hep G2 Cells (PMID 36592823)
- MIR142 affects the reaction [TAOK1 mRNA alternative form affects the reaction [[Glucose results in increased lipid oxidation] which results in increased abundance of Malondialdehyde]], in Kidney Tubules, Proximal, Cell Line (PMID 38124441)
- MIR142 inhibits the reaction [[Glucose results in increased lipid oxidation] which results in increased abundance of Malondialdehyde], in Kidney Tubules, Proximal, Cell Line (PMID 38124441)
- MIR149 mRNA promotes the reaction [[arenobufagin results in increased lipid oxidation] which results in increased abundance of Malondialdehyde], in Neuroglia, Cell Line, Tumor (PMID 39617010)
- MIR17 affects the reaction [FANCA mRNA alternative form affects the reaction [[Lipopolysaccharides affects lipid oxidation] which results in increased abundance of Malondialdehyde]], in Kidney Tubules, Proximal, Cell Line, Transformed (PMID 37483096)
- MIR17 inhibits the reaction [[Lipopolysaccharides affects lipid oxidation] which results in increased abundance of Malondialdehyde], in Kidney Tubules, Proximal, Cell Line, Transformed (PMID 37483096)
- MIR335 mRNA inhibits the reaction [[Lipopolysaccharides results in increased lipid oxidation] which results in increased abundance of Malondialdehyde], in Kidney Tubules, Proximal, Cell Line, Transformed (PMID 36052886)
- MIR34A mRNA inhibits the reaction [Genistein inhibits the reaction [[malondialdehyde-low density lipoprotein, human results in increased lipid oxidation] which results in increased abundance of Malondialdehyde]], in Human Umbilical Vein Endothelial Cells, Cells, Cultured (PMID 28688900)
- [mono-(2-ethylhexyl)phthalate results in increased lipid oxidation] which results in increased abundance of Malondialdehyde, in Human Umbilical Vein Endothelial Cells (PMID 24836450)
- monophosphoryl lipid A inhibits the reaction [USP18 protein inhibits the reaction [[Lipopolysaccharides results in increased lipid oxidation] which results in increased abundance of Malondialdehyde]], in Lung, Microvessels, Endothelial Cells, Cells, Cultured (PMID 33930521)
- MT2A protein affects the reaction [[Paraquat affects lipid oxidation] which results in decreased abundance of Malondialdehyde], in Brain (PMID 34623211)
- MT3 protein inhibits the reaction [[Cadmium affects lipid oxidation] which results in increased abundance of Malondialdehyde], in Body Regions (PMID 36918407)
- MT3 protein inhibits the reaction [[Copper affects lipid oxidation] which results in increased abundance of Malondialdehyde], in Body Regions (PMID 36918407)
- [myristicin results in increased lipid oxidation] which results in increased abundance of Malondialdehyde, in MCF-7 Cells (PMID 38779996)
- [N-(1,3-dimethylbutyl)-N'-phenyl-1,4-phenylenediamine results in increased lipid oxidation] which results in increased abundance of Malondialdehyde, in Neurons, Cell Line, Transformed (PMID 39983890)
- naringin inhibits the reaction [[Cadmium Chloride results in increased lipid oxidation] which results in increased abundance of Malondialdehyde], in Hep G2 Cells (PMID 28422390)
- NCOA4 protein affects the reaction [[beryllium sulfate results in increased lipid oxidation] which results in increased abundance of Malondialdehyde], in Bronchi, Epithelial Cells, Cell Line, Transformed (PMID 36843388)
- NCOA4 protein affects the reaction [[bisphenol A results in increased lipid oxidation] which results in increased abundance of Malondialdehyde], in Trophoblasts, Cell Line, Transformed (PMID 38326183)
- NFE2L2 protein inhibits the reaction [[sodium arsenite results in increased lipid oxidation] which results in increased abundance of Malondialdehyde], in Bronchi, Epithelial Cells, Cell Line, Transformed (PMID 27774770)
- [nickel monoxide results in increased lipid oxidation] which results in increased abundance of Malondialdehyde, in Respiratory Mucosa, Cell Line, Transformed (PMID 35061333)
- [norharman affects lipid oxidation] which results in increased abundance of Malondialdehyde, in Neurons, Cell Line, Tumor (PMID 35985368)
- [NOTCH1 protein affects lipid oxidation] which affects the abundance of Malondialdehyde, in Salivary Glands, Cell Line, Tumor (PMID 38253083)
- [NOTCH1 protein affects lipid oxidation] which results in increased abundance of Malondialdehyde, in Salivary Glands, Cell Line, Tumor (PMID 38253083)
- NOTCH1 protein affects the reaction [[erastin results in increased lipid oxidation] which results in increased abundance of Malondialdehyde], in Salivary Glands, Cell Line, Tumor (PMID 38253083)
- [ochratoxin A results in increased lipid oxidation] which results in increased abundance of Malondialdehyde, in Kidney Tubules, Proximal, Epithelial Cells, Cell Line, Transformed (PMID 34101318)
- [ochratoxin A results in increased lipid oxidation] which results in increased abundance of Malondialdehyde, in Kidney Tubules, Proximal, Cell Line, Tumor (PMID 38896176)
- [Oleic Acid results in increased lipid oxidation] which results in increased abundance of Malondialdehyde, in Hep G2 Cells (PMID 36592823)
- Omeprazole inhibits the reaction [[Ethanol results in increased lipid oxidation] which results in increased abundance of Malondialdehyde], in Stomach, Epithelial Cells, Cell Line (PMID 38341112)
- [[Opium co-treated with Lead] results in increased lipid oxidation] which results in increased abundance of Malondialdehyde, in Blood (PMID 30081045)
- oxybutynin inhibits the reaction [[Lipopolysaccharides results in increased lipid oxidation] which results in increased abundance of Malondialdehyde], in Urinary Bladder, Epithelial Cells, Cell Line, Tumor (PMID 38009396)
- [[Oxygen deficiency co-treated with Oxygen] results in increased lipid oxidation] which results in increased abundance of Malondialdehyde, in Trophoblasts, Cell Line, Transformed (PMID 34995009)
- Palmitic Acid affects the reaction [[FASN protein affects lipid oxidation] which affects the abundance of Malondialdehyde], in Prostate, Cell Line, Tumor (PMID 39309439)
- [Paraquat results in increased lipid oxidation] which results in increased abundance of Malondialdehyde, in Neural Stem Cells, Cell Line, Tumor, Submitochondrial Particles (PMID 26686574)
- [Paraquat results in increased lipid oxidation] which results in increased abundance of Malondialdehyde, in Neural Stem Cells, Cell Line (PMID 26649146)
- [Paraquat results in increased lipid oxidation] which results in increased abundance of Malondialdehyde, in A549 Cells (PMID 31381934)
- [Paroxetine results in increased lipid oxidation] which results in increased abundance of Malondialdehyde, in A549 Cells (PMID 36460226)
- [Paroxetine results in increased lipid oxidation] which results in increased abundance of Malondialdehyde, in HT29 Cells (PMID 36460226)
- [Particulate Matter results in increased lipid oxidation] which results in increased abundance of Malondialdehyde, in Neural Stem Cells, Cell Line, Tumor (PMID 27624276)
- [Particulate Matter results in increased lipid oxidation] which results in increased abundance of Malondialdehyde, in Neurons, Cell Line, Tumor (PMID 36700298)
- [phenanthrene results in increased lipid oxidation] which results in increased abundance of Malondialdehyde, in Neutrophils, Cells, Cultured (PMID 20238386)
- Phosphocreatine inhibits the reaction [[Hydrogen Peroxide results in increased lipid oxidation] which results in increased abundance of Malondialdehyde], in Human Umbilical Vein Endothelial Cells (PMID 37648050)
- PINK1 protein affects the reaction [[Oleic Acid results in increased lipid oxidation] which results in increased abundance of Malondialdehyde], in Hep G2 Cells (PMID 36592823)
- PKF115-584 promotes the reaction [ALKBH5 protein promotes the reaction [[[Oxygen deficiency co-treated with Oxygen] results in increased lipid oxidation] which results in increased abundance of Malondialdehyde]], in Trophoblasts, Cell Line, Transformed (PMID 34995009)
- [Plant Extracts results in decreased abundance of Reactive Oxygen Species] inhibits the reaction [[Aflatoxin B1 results in increased lipid oxidation] which results in increased abundance of Malondialdehyde], in Hep G2 Cells (PMID 20737424)
- [Potassium Dichromate results in increased lipid oxidation] which results in increased abundance of Malondialdehyde, in Erythrocytes (PMID 29665407)
- PPARG protein inhibits the reaction [[[Oxygen deficiency co-treated with Oxygen] results in increased lipid oxidation] which results in increased abundance of Malondialdehyde], in Trophoblasts, Cell Line, Transformed (PMID 34995009)
- protocatechualdehyde inhibits the reaction [[Potassium Dichromate results in increased lipid oxidation] which results in increased abundance of Malondialdehyde], in Erythrocytes (PMID 29665407)
- protocatechualdehyde inhibits the reaction [[sodium arsenite results in increased lipid oxidation] which results in increased abundance of Malondialdehyde], in Erythrocytes (PMID 29732668)
- pyrazole promotes the reaction [[triptolide results in increased lipid oxidation] which results in increased abundance of Malondialdehyde], in Hepatocytes, Cell Line, Transformed (PMID 34758665)
